Caption: Simplified schematic of endocrine factors involved in epithelial ovarian cancer progression. GnRH secreted from the hypothalamus stimulates release of FSH from the anterior pituitary. FSH binds to the FSH receptor to activate the PI3K/Akt pathway, stimulating the expression of survivin (). Survivin activates HIF-1α, resulting in secretion of VEGF, which inhibits apoptosis, stimulates proliferation and induces angiogenesis in various carcinomas (). FSH-induced survivin upregulation is also associated with inhibition of death receptor DR5 and de-activation of an intracellular death-induced silencing complex (). GnRH binding to the GnRH-I receptor activates intracellular NFkB, which inhibits ovarian cancer cell apoptosis (, ). Estrogen has direct effects by inducing activation of the proliferative, survival and angiogenic MAPK/ERK signaling pathway (, ). Estrogen also has an indirect pro-tumor effect by stimulating subsequent release of GnRH and FSH (, ).
Paper: Characterizing Endocrine Status, Tumor Hypoxia and Immunogenicity for Therapy Success in Epithelial Ovarian Cancer. Madison Pereira, et al. Front Endocrinol (Lausanne). 2021;12:772349. PMC8635771, F1
Pathway figure: Characterizing Endocrine Status, Tumor Hypoxia and Immunogenicity for Therapy Success in Epithelial Ovarian Cancer
